agarotetraose (cpd25500) in ModelSEED biochemistry

formula C24H38O19, charge 0, mass 630.0; SMILES OC[C@H]1O[C@@H](O[C@H]2[C@H]3OC[C@@H]2O[C@@H](O[C@H]2[C@@H](O)[C@@H](CO)O[C@@H](O[C@H]4[C@H]5OC[C@@H]4O[C@@H](O)[C@H]5O)[C@@H]2O)[C@H]3O)[C@H](O)[C@@H](O)[C@H]1O; InChIKey MJQHZNBUODTQTK-WKGBVCLCSA-N

MetaCyc CPD-8939

Formed in:
- H2O + Agaroses <=> agarotetraose (rxn17936, EC 3.2.1.158)
- H2O [inside] + ATP [inside] + agarotetraose [outside] => ADP [inside] + Phosphate [inside] + H+ [inside] + agarotetraose [inside] (rxn18569, EC 3.6.3.18)
- agarotetraose [outside] <=> agarotetraose [inside] (rxn29433)
- H+ [outside] + agarotetraose [outside] <=> H+ [inside] + agarotetraose [inside] (rxn29602)
- H+ [inside] + agarotetraose [outside] <=> H+ [outside] + agarotetraose [inside] (rxn29838)